Zur regulon
Magnetospirillum magnetotacticum MS-1, RegPrecise 3

Biological process: Zinc homeostasis
Effector: Zinc ion, (Zn2+)
Regulator family: FUR
Regulator locus tag: Magn03007851, Magn03006409
Regulog: Zur - Rhodospirillales
Regulator type: Transcription factor
Regulation mode: repressor
Size: 5 genes in 3 operons
Method: comparative genomics reconstruction; positions are relative to the first gene's start codon

Regulated operons:
- zur-znuC3-znuB3. Site: GAAATGTTATAATATAACATATC at -87 (score 6.9). Genes: zur (Magn03007851): Zinc uptake regulation protein Zur; znuC3 (Magn03007852): ABC-type Mn/Zn transport systems, ATPase component; znuB3 (Magn03007853): Zinc ABC transporter, inner membrane permease protein ZnuB.
- znuA4. Site: GCGATGTGATAATGTTACATTAT at -52 (score 5.1). Genes: znuA4 (Magn03000731): Zinc ABC transporter, periplasmic-binding protein ZnuA.
- znuA3. Site: GATATGTTATATTATAACATTTC at -53 (score 6.8). Genes: znuA3 (Magn03007850): Zinc ABC transporter, periplasmic-binding protein ZnuA.
